Enzyme: 3-aminoavenalumate diazotase
EC 6.7.1.2
Class: Ligases > Forming nitrogen-nitrogen bonds > Forming diazo bonds
Systematic name: 3-aminoavenalumate:nitrite ligase (AMP-forming)
Also called: avaA6 (gene name)

## Reaction
- ATP + 3-aminoavenalumate + nitrite = AMP + diphosphate + 3-diazoavenalumate + H2O

## Reactions in KEGG
- ATP + 3-Aminoavenalumate + Nitrite <=> AMP + Diphosphate + 3-Diazoavenalumate + H2O (R13241)

## Substrates
- ATP; 3-aminoavenalumate; nitrite

## Products
- AMP; diphosphate; 3-diazoavenalumate; H2O

## Comment
- The enzyme, characterized from the bacterium Streptomyces sp. RI-77, participates in the biosynthesis of avenalumate, a phenolic acid originally described from oat (Avena sativa). It can also act on 3-aminocoumarate and 3-amino-4-hydroxybenzoate with lower activity.

## Orthologs
- 3-aminoavenalumate diazotase (avaA6, K27292)

## History
- EC 6.7.1.2 created 2023

## References
- Kawai S et al. Bacterial Avenalumic Acid Biosynthesis Includes Substitution of an Aromatic Amino Group for Hydride by Nitrous Acid Dependent Diazotization. Angew Chem Int Ed Engl 61:e202211728 (2022) PMID:36115045
